GMP biosynthesis in Geobacillus kaustophilus (strain HTA426)

Class: Purine metabolism

Sub-pathway: GMP from XMP (L-Gln route)
Step 1 of 1: GMP synthase [glutamine-hydrolyzing], gene guaA (GK0254), UniProt Q5L3E1, EC 6.3.5.2
  XMP + L-glutamine + ATP + H2O = GMP + L-glutamate + AMP + diphosphate + 2 H(+) [RHEA:11680]
  Evidence for the pathway: by sequence model
